Atrasentan
Homo sapiens, Comparative Toxicogenomics Database, MeSH D000077868

Interactions in context:
- Atrasentan binds to and results in decreased activity of EDNRA protein (PMID 12193141, 15165288, 16219361)
